Relations of Homo sapiens FAM90A10 in Comparative Toxicogenomics Database, through Pathway Commons

FAM90A10 is affected by aflatoxin B1 [PMID 22100608]; benzo[a]pyrene [PMID 27901495]; butanal [PMID 26079696]; propanal [PMID 26079696].